# Thenalidine (INN)
KEGG drug D07194

## Properties
- Formula: C17H22N2S
- Exact mass: 286.1504
- Mol weight: 286.44

## Efficacy
- Antiallergic, Antipruritic, H1 receptor antagonist

## Targets
- HRH1

## Pathways of the targets
- Calcium signaling pathway (hsa04020)
- Neuroactive ligand-receptor interaction (hsa04080)
- Inflammatory mediator regulation of TRP channels (hsa04750)

## Classification
- Anatomical Therapeutic Chemical (ATC) classification > D DERMATOLOGICALS > D04 ANTIPRURITICS, INCL. ANTIHISTAMINES, ANESTHETICS, ETC. > D04A ANTIPRURITICS, INCL. ANTIHISTAMINES, ANESTHETICS, ETC. > D04AA Antihistamines for topical use > D04AA03 Thenalidine
- Anatomical Therapeutic Chemical (ATC) classification > R RESPIRATORY SYSTEM > R06 ANTIHISTAMINES FOR SYSTEMIC USE > R06A ANTIHISTAMINES FOR SYSTEMIC USE > R06AX Other antihistamines for systemic use > R06AX03 Thenalidine
- Target-based classification of drugs > G Protein-coupled receptors > Rhodopsin family > Histamine > HRH1

## Comment
- ATC code: D04AA03 R06AX03

## Cross-references
- CAS: 86-12-4
- PubChem: 51091532
- LigandBox: D07194
- J-GLOBAL: J4.932H
